Equation: (2R,3R)-2,3-dihydroxy-3-methylpentanoate = (S)-3-methyl-2-oxopentanoate + H2O
Left side:
- (2R,3R)-2,3-dihydroxy-3-methylpentanoate: CHEBI:49258; formula C6H11O4, charge -1; SMILES CC[C@@](C)(O)[C@@H](O)C(=O)[O-]
Right side:
- (S)-3-methyl-2-oxopentanoate [(S)-3-methyl-2-oxovalerate]: CHEBI:35146; formula C6H9O3, charge -1; SMILES CC[C@H](C)C(=O)C(=O)[O-]
- H2O [water]: CHEBI:15377; formula H2O, charge 0; SMILES O
Reaction SMILES (left to right): CC[C@@](C)(O)[C@@H](O)C(=O)[O-]>>CC[C@H](C)C(=O)C(=O)[O-].[H]O[H]
Status: approved, chemically balanced.

- Escherichia coli (strain UTI89 / UPEC): ilvD (Q1R4G6; physiological direction left-to-right; by sequence model)
- Escherichia coli O127:H6 (strain E2348/69 / EPEC): ilvD (B7UMM8; physiological direction left-to-right; by sequence model)
- Escherichia coli O139:H28 (strain E24377A / ETEC): ilvD (A7ZTX3; physiological direction left-to-right; by sequence model)
- Escherichia coli O157:H7: ilvD (Q8XAV1; physiological direction left-to-right; by sequence model)
- Escherichia coli O157:H7 (strain EC4115 / EHEC): ilvD (B5YY20; physiological direction left-to-right; by sequence model)
- Escherichia coli O17:K52:H18 (strain UMN026 / ExPEC): ilvD (B7NF78; physiological direction left-to-right; by sequence model)
- Escherichia coli O1:K1 / APEC: ilvD (A1AHU3; physiological direction left-to-right; by sequence model)
- Escherichia coli O45:K1 (strain S88 / ExPEC): ilvD (B7MGI3; physiological direction left-to-right; by sequence model)
- Escherichia coli O6:H1 (strain CFT073 / ATCC 700928 / UPEC): ilvD (Q8FBR5; physiological direction left-to-right; by sequence model)
- Escherichia coli O6:K15:H31 (strain 536 / UPEC): ilvD (Q0TAU9; physiological direction left-to-right; by sequence model)
- Escherichia coli O7:K1 (strain IAI39 / ExPEC): ilvD (B7NU26; physiological direction left-to-right; by sequence model)
- Escherichia coli O8 (strain IAI1): ilvD (B7M5B9; physiological direction left-to-right; by sequence model)
- Escherichia coli O81 (strain ED1a): ilvD (B7N266; physiological direction left-to-right; by sequence model)
- Escherichia coli O9:H4 (strain HS): ilvD (A8A6M7; physiological direction left-to-right; by sequence model)
- Escherichia fergusonii (strain ATCC 35469 / DSM 13698 / CCUG 18766 / IAM 14443 / JCM 21226 / LMG 7866 / NBRC 102419 / NCTC 12128 / CDC 0568-73): ilvD (B7LU82; physiological direction left-to-right; by sequence model)
- Flavobacterium psychrophilum (strain ATCC 49511 / DSM 21280 / CIP 103535 / JIP02/86): ilvD (A6GWT7; physiological direction left-to-right; by sequence model)
- Francisella philomiragia subsp. philomiragia (strain ATCC 25017 / CCUG 19701 / FSC 153 / O#319-036): ilvD (B0TZC0; physiological direction left-to-right; by sequence model)
- Francisella tularensis subsp. mediasiatica (strain FSC147): ilvD (B2SH83; physiological direction left-to-right; by sequence model)
- Francisella tularensis subsp. novicida (strain ATCC 15482 / CCUG 33449 / U112): ilvD (A0Q6R5; physiological direction left-to-right; by sequence model)
- Francisella tularensis subsp. tularensis (strain FSC 198): ilvD (Q14II4; physiological direction left-to-right; by sequence model)
- Francisella tularensis subsp. tularensis (strain SCHU S4 / Schu 4): ilvD (Q5NH32; physiological direction left-to-right; by sequence model)
- Francisella tularensis subsp. tularensis (strain WY96-3418): ilvD (A4IYA1; physiological direction left-to-right; by sequence model)
- Frankia casuarinae (strain DSM 45818 / CECT 9043 / HFP020203 / CcI3): ilvD (Q2J4D1; physiological direction left-to-right; by sequence model)
- Geobacillus kaustophilus (strain HTA426): ilvD (Q5KYA5; physiological direction left-to-right; by sequence model)
- Geobacter metallireducens (strain ATCC 53774 / DSM 7210 / GS-15): ilvD (Q39W79; physiological direction left-to-right; by sequence model)
- Geobacter sp. (strain M21): ilvD (C6E521; physiological direction left-to-right; by sequence model)
- Geobacter sulfurreducens (strain ATCC 51573 / DSM 12127 / PCA): ilvD (Q74BW7; physiological direction left-to-right; by sequence model)
- Geotalea daltonii (strain DSM 22248 / JCM 15807 / FRC-32) (Geobacter daltonii): ilvD (B9M5B4; physiological direction left-to-right; by sequence model)
- Geotalea uraniireducens (strain Rf4) (Geobacter uraniireducens): ilvD (A5G7V6; physiological direction left-to-right; by sequence model)
- Gillisella ampelina (strain ATCC BAA-846 / DSM 112012 / S4) (Agrobacterium vitis): ilvD (B9JWU3; physiological direction left-to-right; by sequence model)
- Glaesserella parasuis serovar 5 (strain SH0165) (Haemophilus parasuis): ilvD (B8F506; physiological direction left-to-right; by sequence model)
- Gloeobacter violaceus (strain ATCC 29082 / PCC 7421): ilvD (Q7NGK1; physiological direction left-to-right; by sequence model)
- Gluconobacter oxydans (strain 621H) (Gluconobacter suboxydans): ilvD (Q5FN26; physiological direction left-to-right; by sequence model)
- Granulibacter bethesdensis (strain ATCC BAA-1260 / CGDNIH1): ilvD (Q0BQR6; physiological direction left-to-right; by sequence model)
- Haemophilus influenzae (strain 86-028NP): ilvD (Q4QMF8; physiological direction left-to-right; by sequence model)
- Haemophilus influenzae (strain ATCC 51907 / DSM 11121 / KW20 / Rd): ilvD (P44851; physiological direction left-to-right; by sequence model)
- Haemophilus influenzae (strain PittEE): ilvD (A5UDY7; physiological direction left-to-right; by sequence model)
- Haemophilus influenzae (strain PittGG): ilvD (A5UHP2; physiological direction left-to-right; by sequence model)
- Hahella chejuensis (strain KCTC 2396): ilvD (Q2SA20; physiological direction left-to-right; by sequence model)
- Halalkalibacterium halodurans (strain ATCC BAA-125 / DSM 18197 / FERM 7344 / JCM 9153 / C-125) (Bacillus halodurans): ilvD (Q9K8E4; physiological direction left-to-right; by sequence model)
- Haloarcula marismortui (strain ATCC 43049 / DSM 3752 / JCM 8966 / VKM B-1809) (Halobacterium marismortui): ilvD (Q5V545; physiological direction left-to-right; by sequence model)
- Halorhodospira halophila (strain DSM 244 / SL1) (Ectothiorhodospira halophila (strain DSM 244 / SL1)): ilvD (A1WTG1; physiological direction left-to-right; by sequence model)
- Halothermothrix orenii (strain H 168 / OCM 544 / DSM 9562): ilvD (B8CX17; physiological direction left-to-right; by sequence model)
- Helicobacter hepaticus (strain ATCC 51449 / 3B1): ilvD (Q7VHW3; physiological direction left-to-right; by sequence model)
- Herminiimonas arsenicoxydans: ilvD (A4G341; physiological direction left-to-right; by sequence model)
- Histophilus somni (strain 129Pt) (Haemophilus somnus): ilvD (Q0I1F1; physiological direction left-to-right; by sequence model)
- Histophilus somni (strain 2336) (Haemophilus somnus): ilvD (B0UW18; physiological direction left-to-right; by sequence model)
- Hydrogenobaculum sp. (strain Y04AAS1): ilvD (B4U6Z8; physiological direction left-to-right; by sequence model)
- Hydrogenovibrio crunogenus (strain DSM 25203 / XCL-2) (Thiomicrospira crunogena): ilvD (Q31I28; physiological direction left-to-right; by sequence model)
- Hyphomonas neptunium (strain ATCC 15444): ilvD (Q0C2B5; physiological direction left-to-right; by sequence model)
- Ignicoccus hospitalis (strain KIN4/I / DSM 18386 / JCM 14125): ilvD (A8AB39; physiological direction left-to-right; by sequence model)
- Janthinobacterium sp. (strain Marseille) (Minibacterium massiliensis): ilvD (A6SVP5; physiological direction left-to-right; by sequence model)
- Klebsiella pneumoniae subsp. pneumoniae (strain ATCC 700721 / MGH 78578): ilvD (A6TGF8; physiological direction left-to-right; by sequence model)
- Klebsiella variicola (strain 342) (Klebsiella pneumoniae): ilvD (B5XZ01; physiological direction left-to-right; by sequence model)
- Kocuria rhizophila (strain ATCC 9341 / DSM 348 / NBRC 103217 / DC2201): ilvD (B2GLR9; physiological direction left-to-right; by sequence model)
- Koribacter versatilis (strain Ellin345): ilvD (Q1ILZ0; physiological direction left-to-right; by sequence model)
- Lachnoclostridium phytofermentans (strain ATCC 700394 / DSM 18823 / ISDg) (Clostridium phytofermentans): ilvD (A9KT71; physiological direction left-to-right; by sequence model)
- Lachnospira eligens (strain ATCC 27750 / DSM 3376 / VPI C15-48 / C15-B4) (Eubacterium eligens): ilvD (C4Z566; physiological direction left-to-right; by sequence model)
- Lactococcus lactis subsp. cremoris (strain MG1363): ilvD (A2RKQ9; physiological direction left-to-right; by sequence model)
- Lactococcus lactis subsp. cremoris (strain SK11): ilvD (Q02YY5; physiological direction left-to-right; by sequence model)
- Lactococcus lactis subsp. lactis (strain IL1403) (Streptococcus lactis): ilvD (Q02139; physiological direction left-to-right; by sequence model)
- Leifsonia xyli subsp. xyli (strain CTCB07): ilvD (Q6AEN9; physiological direction left-to-right; by sequence model)
- Leptospira borgpetersenii serovar Hardjo-bovis (strain JB197): ilvD (Q04RA5; physiological direction left-to-right; by sequence model)
- Leptospira borgpetersenii serovar Hardjo-bovis (strain L550): ilvD (Q053H5; physiological direction left-to-right; by sequence model)
- Leptospira interrogans serogroup Icterohaemorrhagiae serovar Lai (strain 56601): ilvD (Q8F219; physiological direction left-to-right; by sequence model)
- Leptospira interrogans serogroup Icterohaemorrhagiae serovar copenhageni (strain Fiocruz L1-130): ilvD (Q72TC0; physiological direction left-to-right; by sequence model)
- Leptothrix cholodnii (strain ATCC 51168 / LMG 8142 / SP-6) (Leptothrix discophora (strain SP-6)): ilvD (B1Y816; physiological direction left-to-right; by sequence model)
- Leuconostoc mesenteroides subsp. mesenteroides (strain ATCC 8293 / DSM 20343 / BCRC 11652 / CCM 1803 / JCM 6124 / NCDO 523 / NBRC 100496 / NCIMB 8023 / NCTC 12954 / NRRL B-1118 / 37Y): ilvD (Q03UL2; physiological direction left-to-right; by sequence model)
- Listeria innocua serovar 6a (strain ATCC BAA-680 / CLIP 11262): ilvD (Q92A32; physiological direction left-to-right; by sequence model)
- Listeria monocytogenes serotype 4a (strain HCC23): ilvD (B8DBU8; physiological direction left-to-right; by sequence model)
- Listeria monocytogenes serotype 4b (strain CLIP80459): ilvD (C1KWS7; physiological direction left-to-right; by sequence model)
- Listeria monocytogenes serotype 4b (strain F2365): ilvD (Q71Y38; physiological direction left-to-right; by sequence model)
- Listeria monocytogenes serovar 1/2a (strain ATCC BAA-679 / EGD-e): ilvD (Q8Y5S2; physiological direction left-to-right; by sequence model)
- Listeria welshimeri serovar 6b (strain ATCC 35897 / DSM 20650 / CCUG 15529 / CIP 8149 / NCTC 11857 / SLCC 5334 / V8): ilvD (A0AK88; physiological direction left-to-right; by sequence model)
- Macrococcoides caseolyticum (strain JCSC5402) (Macrococcus caseolyticus): ilvD (B9EBF6; physiological direction left-to-right; by sequence model)
- Magnetococcus marinus (strain ATCC BAA-1437 / JCM 17883 / MC-1): ilvD (A0L8Q3; physiological direction left-to-right; by sequence model)
- Mannheimia succiniciproducens (strain KCTC 0769BP / MBEL55E): ilvD (Q65QD4; physiological direction left-to-right; by sequence model)
- Maridesulfovibrio salexigens (strain ATCC 14822 / DSM 2638 / NCIMB 8403 / VKM B-1763) (Desulfovibrio salexigens): ilvD (C6BUM7; physiological direction left-to-right; by sequence model)
- Marinomonas sp. (strain MWYL1): ilvD (A6W1Q9; physiological direction left-to-right; by sequence model)
- Mesorhizobium japonicum (strain LMG 29417 / CECT 9101 / MAFF 303099) (Mesorhizobium loti (strain MAFF 303099)): ilvD1 (Q98BZ8; physiological direction left-to-right; by sequence model); ilvD2 (Q98LB3; physiological direction left-to-right; by sequence model)
- Metallosphaera sedula (strain ATCC 51363 / DSM 5348 / JCM 9185 / NBRC 15509 / TH2): ilvD (A4YEN4; physiological direction left-to-right; by sequence model)
- Methanobrevibacter smithii (strain ATCC 35061 / DSM 861 / OCM 144 / PS): ilvD (A5UML4; physiological direction left-to-right; by sequence model)
- Methanocaldococcus jannaschii (strain ATCC 43067 / DSM 2661 / JAL-1 / JCM 10045 / NBRC 100440) (Methanococcus jannaschii): ilvD (Q58672; physiological direction left-to-right; by sequence model)
- Methanococcoides burtonii (strain DSM 6242 / NBRC 107633 / OCM 468 / ACE-M): ilvD (Q12TW7; physiological direction left-to-right; by sequence model)
- Methanococcus aeolicus (strain ATCC BAA-1280 / DSM 17508 / OCM 812 / Nankai-3): ilvD (A6UUU2; physiological direction left-to-right; by sequence model)
- Methanococcus maripaludis (strain C5 / ATCC BAA-1333): ilvD (A4FZM0; physiological direction left-to-right; by sequence model)
- Methanococcus maripaludis (strain C6 / ATCC BAA-1332): ilvD (A9A6N6; physiological direction left-to-right; by sequence model)
- Methanococcus maripaludis (strain C7 / ATCC BAA-1331): ilvD (A6VIV7; physiological direction left-to-right; by sequence model)
- Methanococcus maripaludis (strain DSM 14266 / JCM 13030 / NBRC 101832 / S2 / LL): ilvD (Q6M0F3; physiological direction left-to-right; by sequence model)
- Methanococcus vannielii (strain ATCC 35089 / DSM 1224 / JCM 13029 / OCM 148 / SB): ilvD (A6URV4; physiological direction left-to-right; by sequence model)
- Methanoculleus marisnigri (strain ATCC 35101 / DSM 1498 / JR1): ilvD (A3CU68; physiological direction left-to-right; by sequence model)
- Methanopyrus kandleri (strain AV19 / DSM 6324 / JCM 9639 / NBRC 100938): ilvD (Q8TW40; physiological direction left-to-right; by sequence model)
- Methanoregula boonei (strain DSM 21154 / JCM 14090 / 6A8): ilvD (A7I7L0; physiological direction left-to-right; by sequence model)
- Methanosarcina acetivorans (strain ATCC 35395 / DSM 2834 / JCM 12185 / C2A): ilvD2 (Q8TKM8; physiological direction left-to-right; by sequence model); ilvD1 (Q8TPV2; physiological direction left-to-right; by sequence model)
- Methanosarcina barkeri (strain Fusaro / DSM 804): ilvD (Q46AU2; physiological direction left-to-right; by sequence model)
- Methanosarcina mazei (strain ATCC BAA-159 / DSM 3647 / Goe1 / Go1 / JCM 11833 / OCM 88) (Methanosarcina frisia): ilvD (Q8Q078; physiological direction left-to-right; by sequence model)
- Methanosphaera stadtmanae (strain ATCC 43021 / DSM 3091 / JCM 11832 / MCB-3): ilvD (Q2NE10; physiological direction left-to-right; by sequence model)
- Methanospirillum hungatei JF-1 (strain ATCC 27890 / DSM 864 / NBRC 100397 / JF-1): ilvD (Q2FMZ1; physiological direction left-to-right; by sequence model)
- Methanothermobacter thermautotrophicus (strain ATCC 29096 / DSM 1053 / JCM 10044 / NBRC 100330 / Delta H) (Methanobacterium thermoautotrophicum): ilvD (O27498; physiological direction left-to-right; by sequence model)
- Methanothrix thermoacetophila (strain DSM 6194 / JCM 14653 / NBRC 101360 / PT) (Methanosaeta thermophila): ilvD (A0B6Y9; physiological direction left-to-right; by sequence model)
- Methylibium petroleiphilum (strain ATCC BAA-1232 / LMG 22953 / PM1): ilvD (A2SFL0; physiological direction left-to-right; by sequence model)
- Methylobacillus flagellatus (strain ATCC 51484 / DSM 6875 / VKM B-1610 / KT): ilvD (Q1H4H6; physiological direction left-to-right; by sequence model)
- Methylocella silvestris (strain DSM 15510 / CIP 108128 / LMG 27833 / NCIMB 13906 / BL2): ilvD (B8EQC8; physiological direction left-to-right; by sequence model)
- Methylococcus capsulatus (strain ATCC 33009 / NCIMB 11132 / Bath): ilvD (Q606D6; physiological direction left-to-right; by sequence model)
- Microcystis aeruginosa (strain NIES-843 / IAM M-2473): ilvD (B0JJP7; physiological direction left-to-right; by sequence model)
- Moorella thermoacetica (strain ATCC 39073 / JCM 9320): ilvD (Q2RG93; physiological direction left-to-right; by sequence model)
- Mycobacterium avium (strain 104): ilvD (A0QMH2; physiological direction left-to-right; by sequence model)
- Mycobacterium bovis (strain ATCC BAA-935 / AF2122/97): ilvD (P65155; physiological direction left-to-right; by sequence model)
- Mycobacterium leprae (strain TN): ilvD (O06069; physiological direction left-to-right; by sequence model)
- Mycobacterium sp. (strain JLS): ilvD (A3PSS2; physiological direction left-to-right; by sequence model)
- Mycobacterium tuberculosis (strain ATCC 25618 / H37Rv): ilvD (P9WKJ5; physiological direction left-to-right; by sequence model)
- Mycobacterium tuberculosis (strain CDC 1551 / Oshkosh): ilvD (P9WKJ4; physiological direction left-to-right; by sequence model)
- Mycobacterium ulcerans (strain Agy99): ilvD (A0PMV4; physiological direction left-to-right; by sequence model)
- Mycolicibacterium paratuberculosis (strain ATCC BAA-968 / K-10) (Mycobacterium paratuberculosis): ilvD (Q73TT7; physiological direction left-to-right; by sequence model)
- Natronomonas pharaonis (strain ATCC 35678 / DSM 2160 / CIP 103997 / JCM 8858 / NBRC 14720 / NCIMB 2260 / Gabara) (Halobacterium pharaonis): ilvD (Q3IMV2; physiological direction left-to-right; by sequence model)
- Nautilia profundicola (strain ATCC BAA-1463 / DSM 18972 / AmH): ilvD (B9L6Y0; physiological direction left-to-right; by sequence model)
- Neisseria gonorrhoeae (strain ATCC 700825 / FA 1090): ilvD (Q5F8G6; physiological direction left-to-right; by sequence model)
- Neisseria meningitidis serogroup A / serotype 4A (strain DSM 15465 / Z2491): ilvD (Q9JUE0; physiological direction left-to-right; by sequence model)
- Neisseria meningitidis serogroup B (strain ATCC BAA-335 / MC58): ilvD1 (Q9JS61; physiological direction left-to-right; by sequence model)
- Neisseria meningitidis serogroup C / serotype 2a (strain ATCC 700532 / DSM 15464 / FAM18): ilvD (A1KU04; physiological direction left-to-right; by sequence model)
- Nitratidesulfovibrio vulgaris (strain ATCC 29579 / DSM 644 / CCUG 34227 / NCIMB 8303 / VKM B-1760 / Hildenborough) (Desulfovibrio vulgaris): ilvD (Q725Q1; physiological direction left-to-right; by sequence model)
- Nitratidesulfovibrio vulgaris (strain DP4) (Desulfovibrio vulgaris): ilvD (A1V9E1; physiological direction left-to-right; by sequence model)
- Nitratidesulfovibrio vulgaris (strain DSM 19637 / Miyazaki F) (Desulfovibrio vulgaris): ilvD (B8DMM1; physiological direction left-to-right; by sequence model)
- Nitratiruptor sp. (strain SB155-2): ilvD (A6Q182; physiological direction left-to-right; by sequence model)
- Nitrobacter hamburgensis (strain DSM 10229 / NCIMB 13809 / X14): ilvD (Q1QRS7; physiological direction left-to-right; by sequence model)
- Nitrobacter winogradskyi (strain ATCC 25391 / DSM 10237 / CIP 104748 / NCIMB 11846 / Nb-255): ilvD (Q3SW60; physiological direction left-to-right; by sequence model)
- Nitrosococcus oceani (strain ATCC 19707 / BCRC 17464 / JCM 30415 / NCIMB 11848 / C-107): ilvD (Q3J9N3; physiological direction left-to-right; by sequence model)
- Nitrosomonas europaea (strain ATCC 19718 / CIP 103999 / KCTC 2705 / NBRC 14298): ilvD (Q82XY7; physiological direction left-to-right; by sequence model)
- Nitrosomonas eutropha (strain DSM 101675 / C91 / Nm57): ilvD (Q0ADX6; physiological direction left-to-right; by sequence model)
- Nitrosospira multiformis (strain ATCC 25196 / NCIMB 11849 / C 71): ilvD (Q2YC67; physiological direction left-to-right; by sequence model)
- Nocardia farcinica (strain IFM 10152): ilvD3 (Q5YRV8; physiological direction left-to-right; by sequence model); ilvD2 (Q5YX61; physiological direction left-to-right; by sequence model); ilvD1 (Q5Z0M2; physiological direction left-to-right; by sequence model)
- Nocardioides sp. (strain ATCC BAA-499 / JS614): ilvD (A1SM84; physiological direction left-to-right; by sequence model)
- Nostoc punctiforme (strain ATCC 29133 / PCC 73102): ilvD (B2J456; physiological direction left-to-right; by sequence model)
- Nostoc sp. (strain PCC 7120 / SAG 25.82 / UTEX 2576): ilvD (Q8YTE6; physiological direction left-to-right; by sequence model)
- Novosphingobium aromaticivorans (strain ATCC 700278 / DSM 12444 / CCUG 56034 / CIP 105152 / NBRC 16084 / F199): ilvD (Q2G7E9; physiological direction left-to-right; by sequence model)
- Oceanobacillus iheyensis (strain DSM 14371 / CIP 107618 / JCM 11309 / KCTC 3954 / HTE831): ilvD (Q8EN63; physiological direction left-to-right; by sequence model)
- Oleidesulfovibrio alaskensis (strain ATCC BAA-1058 / DSM 17464 / G20) (Desulfovibrio alaskensis): ilvD (Q317H9; physiological direction left-to-right; by sequence model)
- Parabacteroides distasonis (strain ATCC 8503 / DSM 20701 / CIP 104284 / JCM 5825 / NCTC 11152): ilvD (A6LDP0; physiological direction left-to-right; by sequence model)
- Paracidovorax citrulli (strain AAC00-1) (Acidovorax citrulli): ilvD (A1TMA7; physiological direction left-to-right; by sequence model)
- Paracoccus denitrificans (strain Pd 1222): ilvD (A1B673; physiological direction left-to-right; by sequence model)
- Parafrankia sp. (strain EAN1pec): ilvD (A8L8S7; physiological direction left-to-right; by sequence model)
- Paramagnetospirillum magneticum (strain ATCC 700264 / AMB-1) (Magnetospirillum magneticum): ilvD (Q2W485; physiological direction left-to-right; by sequence model)
- Parasynechococcus marenigrum (strain WH8102): ilvD (Q7U763; physiological direction left-to-right; by sequence model)
- Parvibaculum lavamentivorans (strain DS-1 / DSM 13023 / NCIMB 13966): ilvD (A7HXI4; physiological direction left-to-right; by sequence model)
- Pasteurella multocida (strain Pm70): ilvD (P57957; physiological direction left-to-right; by sequence model)
- Pectobacterium atrosepticum (strain SCRI 1043 / ATCC BAA-672) (Erwinia carotovora subsp. atroseptica): ilvD (Q6CZC7; physiological direction left-to-right; by sequence model)
- Pectobacterium carotovorum subsp. carotovorum (strain PC1): ilvD (C6DHH1; physiological direction left-to-right; by sequence model)
- Pelagibacter ubique (strain HTCC1062): ilvD (Q4FM19; physiological direction left-to-right; by sequence model)
- Pelobacter propionicus (strain DSM 2379 / NBRC 103807 / OttBd1): ilvD (A1AS43; physiological direction left-to-right; by sequence model)
- Pelodictyon phaeoclathratiforme (strain DSM 5477 / BU-1): ilvD (B4SDK2; physiological direction left-to-right; by sequence model)
- Penicillium brasilianum: pbrD (A0A0F7TWW9; physiological direction left-to-right; by similarity)
- Persephonella marina (strain DSM 14350 / EX-H1): ilvD (C0QUI2; physiological direction left-to-right; by sequence model)
- Phocaeicola vulgatus (strain ATCC 8482 / DSM 1447 / JCM 5826 / CCUG 4940 / NBRC 14291 / NCTC 11154) (Bacteroides vulgatus): ilvD (A6L3E7; physiological direction left-to-right; by sequence model)
- Photobacterium profundum (strain SS9): ilvD (Q6LLH7; physiological direction left-to-right; by sequence model)
- Photorhabdus laumondii subsp. laumondii (strain DSM 15139 / CIP 105565 / TT01) (Photorhabdus luminescens subsp. laumondii): ilvD (Q7MYJ5; physiological direction left-to-right; by sequence model)
- Picrophilus torridus (strain ATCC 700027 / DSM 9790 / JCM 10055 / NBRC 100828 / KAW 2/3): ilvD (Q6KZ30; physiological direction left-to-right; by sequence model)
- Polaromonas naphthalenivorans (strain CJ2): ilvD (A1VR98; physiological direction left-to-right; by sequence model)
- Polaromonas sp. (strain JS666 / ATCC BAA-500): ilvD (Q12BW0; physiological direction left-to-right; by sequence model)
- Polynucleobacter asymbioticus (strain DSM 18221 / CIP 109841 / QLW-P1DMWA-1) (Polynucleobacter necessarius subsp. asymbioticus): ilvD (A4SWN4; physiological direction left-to-right; by sequence model)
- Polynucleobacter necessarius subsp. necessarius (strain STIR1): ilvD (B1XVE9; physiological direction left-to-right; by sequence model)
- Prochlorococcus marinus (strain AS9601): ilvD (A2BQQ9; physiological direction left-to-right; by sequence model)
- Prochlorococcus marinus (strain MIT 9211): ilvD (A9BAQ7; physiological direction left-to-right; by sequence model)
- Prochlorococcus marinus (strain MIT 9215): ilvD (A8G4F2; physiological direction left-to-right; by sequence model)
- Prochlorococcus marinus (strain MIT 9301): ilvD (A3PCI2; physiological direction left-to-right; by sequence model)
- Prochlorococcus marinus (strain MIT 9303): ilvD (A2CAC6; physiological direction left-to-right; by sequence model)
- Prochlorococcus marinus (strain MIT 9312): ilvD (Q31BA3; physiological direction left-to-right; by sequence model)
- Prochlorococcus marinus (strain MIT 9313): ilvD (Q7TV16; physiological direction left-to-right; by sequence model)
- Prochlorococcus marinus (strain MIT 9515): ilvD (A2BW57; physiological direction left-to-right; by sequence model)
- Prochlorococcus marinus (strain NATL2A): ilvD (Q46LF6; physiological direction left-to-right; by sequence model)
- Prochlorococcus marinus (strain SARG / CCMP1375 / SS120): ilvD (Q7VC95; physiological direction left-to-right; by sequence model)
- Prochlorococcus marinus subsp. pastoris (strain CCMP1986 / NIES-2087 / MED4): ilvD (Q7V1T1; physiological direction left-to-right; by sequence model)
- Proteus mirabilis (strain HI4320): ilvD (B4F1U3; physiological direction left-to-right; by sequence model)
- Pseudoalteromonas atlantica (strain T6c / ATCC BAA-1087): ilvD (Q15MY9; physiological direction left-to-right; by sequence model)
- Pseudoalteromonas translucida (strain TAC 125): ilvD2 (Q3ID04; physiological direction left-to-right; by sequence model); ilvD1 (Q3IJH1; physiological direction left-to-right; by sequence model)
- Pseudomonas aeruginosa (strain ATCC 15692 / DSM 22644 / CIP 104116 / JCM 14847 / LMG 12228 / 1C / PRS 101 / PAO1): ilvD (Q9I6E0; physiological direction left-to-right; by sequence model)
- Pseudomonas aeruginosa (strain LESB58): ilvD (B7V2R6; physiological direction left-to-right; by sequence model)
- Pseudomonas aeruginosa (strain UCBPP-PA14): ilvD (Q02U62; physiological direction left-to-right; by sequence model)
- Pseudomonas entomophila (strain DSM 28517 / CCUG 61470 / CECT 7985 / L48): ilvD (Q1IGF7; physiological direction left-to-right; by sequence model)
- Pseudomonas fluorescens (strain ATCC BAA-477 / NRRL B-23932 / Pf-5): ilvD (Q4K498; physiological direction left-to-right; by sequence model)
- Pseudomonas fluorescens (strain Pf0-1): ilvD (Q3K559; physiological direction left-to-right; by sequence model)
- Pseudomonas fluorescens (strain SBW25): ilvD (C3K3P0; physiological direction left-to-right; by sequence model)
- Pseudomonas paraeruginosa (strain DSM 24068 / PA7) (Pseudomonas aeruginosa (strain PA7)): ilvD (A6UYF6; physiological direction left-to-right; by sequence model)
- Pseudomonas putida (strain ATCC 47054 / DSM 6125 / CFBP 8728 / NCIMB 11950 / KT2440): ilvD (Q88CQ2; physiological direction left-to-right; by sequence model)
- Pseudomonas putida (strain ATCC 700007 / DSM 6899 / JCM 31910 / BCRC 17059 / LMG 24140 / F1): ilvD (A5WAG2; physiological direction left-to-right; by sequence model)
- Pseudomonas putida (strain GB-1): ilvD (B0KN82; physiological direction left-to-right; by sequence model)
- Pseudomonas putida (strain W619): ilvD (B1J2M0; physiological direction left-to-right; by sequence model)

Enzyme classification: EC 4.2.1.9, dihydroxy-acid dehydratase
Gene Ontology function: GO:0004160 dihydroxy-acid dehydratase activity
Cross-references: EcoCyc DIHYDROXYMETVALDEHYDRAT-RXN; MetaCyc DIHYDROXYMETVALDEHYDRAT-RXN; KEGG R05070
Rhea entry RHEA:27694. (part 2 of 3)
